Organism: Mus musculus

Ligands in cell-cell communication lists:
Angptl4 (Angiopoietin-related protein 4): listed by CellChatDB v2, ConnectomeDB2025, LIANA mouse consensus; ANGPTL signalling; secreted signaling; PMID 30049845, 28740178
[this receptor] (Cadherin-11): listed by Baccin 2020, ConnectomeDB2025; membrane ligand; curators' verdict: correct; PMID 29742438, 19513270
Cdh2 (Cadherin-2): listed by NicheNet v1; predicted
Cdh8 (Cadherin-8): listed by ConnectomeDB2025; PMID 29742438

Receptor: Cdh11
Protein name: Cadherin-11